Glutamate metabolism

Organism: Cryptosporidium muris RN66
Source: Library of Apicomplexan Metabolic Pathways (LAMP)

Enzymes:
- Glutamate-5-semialdehyde dehydrogenase; EC Number: 1.2.1.41; Gene id: CMU_015130
- Pyrroline-5-carboxylate reductase; EC Number: 1.5.1.2; Gene id: CMU_016970
- Glutaminyl-peptide cyclotransferase; EC Number: 2.3.2.5; Gene id: CMU_035430
- Hexosephosphate aminotransferase; EC Number: 2.6.1.16; Gene id: CMU_019860
- Glutamate 5-kinase; EC Number: 2.7.2.11; Gene id: CMU_037180
- Glutamyl-tRNA synthetase; EC Number: 6.1.1.17; Gene id: CMU_024700
- Glutaminyl-tRNA synthetase; EC Number: 6.1.1.18; Gene id: CMU_028890
- L-glutamate ammonia ligase; EC Number: 6.3.1.2; Gene id: CMU_021000
- other listed genes: CMU_038100, CMU_042550
- other listed genes: CMU_011460, CMU_016780

Glutamate and glutamine are non-essential amino acids in both Toxoplasma gondii and Plasmodium falciparum as in humans, whereas glutamate is an essential amino acid utilised from host in Cryptosporidium species. This is because the 2-oxoglutarate, the TCA cycle intermediate required for glutamate synthesis cannot be synthesised as the TCA cycle enzymes are missing in most of Cryptosporidium species. Although Cryptosporidium muris possess TCA cycle, the enzymes glutamate dehydrogenase and aspartate transaminase involved in glutamate synthesis are absent in the Cryptosporidum species. The ecological niches of gastric glands of stomach for C. muris and epithelial cells of small intestine for Cryptosporidium parvum and Cryptosporidium hominis provide them with the advantage of their ability to fulfil amino acid requirements from the host. These species possess the enzyme, glutamate-ammonia ligase and therefore can de novo synthesise glutamine. Cryptosporidia possess the capability to de novo synthesise proline from glutamate as in humans and in T. gondii [1]. The genes for all the enzymes involved in this process are present in C. muris gene models.
List of genes annotated as tRNA-Glu in C. muris genome
List of genes annotated as tRNA-Gln in C. muris genome

Sources and fates of metabolites:
- substrate D-Fructose-6P, from Glycolysis
- product Glucosamine-6P, used in Aminosugars metabolism
- substrate L-Proline, from Proline metabolism
